Reaction: (2-hydroxyphenyl)acetate + Flavin + H2O = Reduced flavin + O2 + 2-phenylacetate
Not balanced or not checked.
Compounds:
- (2-hydroxyphenyl)acetate (MNXM2160; chebi:62423), C8H7O3, charge -1, SMILES O=C([O-])CC1=CC=CC=C1O
- Flavin (MNXM729101; seedM:cpd11630), C12H9N4O2*, charge 0, SMILES [*]N1C2=CC(C)=C(C)C=C2N=C2C(=O)NC(=O)N=C21
- H2O (WATER; mnx:WATER), H2O, charge 0, SMILES [H]O[H]
- Reduced flavin (MNXM728242; seedM:cpd21035), C12H11N4O2*, charge 0, SMILES [*]N1C2=CC(C)=C(C)C=C2NC2C(=O)NC(=O)N=C21
- O2 (MNXM735438; chebi:15379), O2, charge 0, SMILES O=O
- 2-phenylacetate (MNXM737265; chebi:18401), C8H7O2, charge -1, SMILES O=C([O-])CC1=CC=CC=C1

The same reaction in each source database:
- ModelSEED: O2 + Phenylacetic acid + Reduced flavin = H2O + H+ + 2-Hydroxyphenylacetate + Flavin

Names: phenylacetate 2-hydroxylase
EC numbers: 1.14.14.54 (phenylacetate 2-hydroxylase)
Source identifiers: ModelSEED rxn46367
MetaNetX MNXR186834
